MHC (myosin II heavy chain)
Signalling relations curated in SPIKE. Organism: Homo sapiens.
non muscle myosin II heavy chain

- Family with members: MYH4, MYH7, MYH6, MYH8, MYH13, MYH11, MYH1, MYH2, MYH15, MYH7B, MYH3